Curated chemical-gene interactions, Comparative Toxicogenomics Database
Organism: Homo sapiens

Interactions in context:
- [the compound co-treated with zinc sulfide] results in decreased expression of ADORA2A mRNA (PMID 22342292)
- [the compound co-treated with zinc sulfide] results in increased expression of CASP1 mRNA (PMID 22342292)
- [the compound co-treated with zinc sulfide] results in decreased expression of CCL2 mRNA (PMID 22342292)
- [the compound co-treated with zinc sulfide] results in increased expression of CD55 mRNA (PMID 22342292)
- [the compound co-treated with zinc sulfide] affects the expression of CHUK mRNA (PMID 22342292)
- [the compound co-treated with zinc sulfide] results in increased expression of FN1 mRNA (PMID 22342292)
- [the compound co-treated with zinc sulfide] affects the expression of HMOX1 mRNA (PMID 22342292)
- [the compound co-treated with zinc sulfide] results in increased expression of IFNA1 mRNA (PMID 22342292)
- [the compound co-treated with zinc sulfide] affects the expression of IFNGR1 mRNA (PMID 22342292)
- [the compound co-treated with zinc sulfide] results in increased expression of IFNGR2 mRNA (PMID 22342292)
- [the compound co-treated with zinc sulfide] results in decreased expression of IL10 mRNA (PMID 22342292)
- [the compound co-treated with zinc sulfide] results in increased expression of IL1A mRNA (PMID 22342292)
- [the compound co-treated with zinc sulfide] affects the expression of IL1B mRNA (PMID 22342292)
- [the compound co-treated with zinc sulfide] results in increased expression of IL1RAP mRNA (PMID 22342292)
- [the compound co-treated with zinc sulfide] results in increased expression of IL37 mRNA (PMID 22342292)
- [the compound co-treated with zinc sulfide] results in increased expression of IL6 mRNA (PMID 22342292)
- [the compound co-treated with zinc sulfide] results in increased expression of IRAK1 mRNA (PMID 22342292)
- [the compound co-treated with zinc sulfide] results in decreased expression of IRAK2 mRNA (PMID 22342292)
- [the compound co-treated with zinc sulfide] results in increased expression of IRF1 mRNA (PMID 22342292)
- [the compound co-treated with zinc sulfide] results in increased phosphorylation of MAPK1 protein (PMID 22342292)
- [the compound co-treated with zinc sulfide] results in increased expression of MAPK14 mRNA (PMID 22342292)
- [the compound co-treated with zinc sulfide] results in increased phosphorylation of MAPK14 protein (PMID 22342292)
- NFKBIA protein inhibits the reaction [[the compound co-treated with zinc sulfide] results in increased phosphorylation of MAPK14 protein] (PMID 22342292)
- [the compound co-treated with zinc sulfide] results in increased phosphorylation of MAPK3 protein (PMID 22342292)
- [the compound co-treated with zinc sulfide] results in increased expression of MAPK8 mRNA (PMID 22342292)
- [the compound co-treated with zinc sulfide] results in increased expression of MYD88 mRNA (PMID 22342292)
- [the compound co-treated with zinc sulfide] results in increased expression of NFKB2 mRNA (PMID 22342292)
- [the compound co-treated with zinc sulfide] results in increased phosphorylation of NFKBIA protein (PMID 22342292)
- [the compound co-treated with zinc sulfide] results in increased expression of NLRC4 mRNA (PMID 22342292)
- [the compound co-treated with zinc sulfide] results in decreased expression of SERPINE1 mRNA (PMID 22342292)
- [the compound co-treated with zinc sulfide] results in increased expression of TGFB1 mRNA (PMID 22342292)
- [the compound co-treated with zinc sulfide] results in increased expression of TLR3 mRNA (PMID 22342292)
- [the compound co-treated with zinc sulfide] results in increased expression of TLR6 mRNA (PMID 22342292)
- [the compound co-treated with zinc sulfide] results in increased expression of TOLLIP mRNA (PMID 22342292)
- [the compound co-treated with zinc sulfide] results in increased expression of TRAF6 mRNA (PMID 22342292)

Compound: cadmium selenide (MeSH C058667)
